One subsystem of OptFlux repository model iVS941, a genome-scale metabolic model of Methanosarcina acetivorans C2A: 1 reaction and 4 genes.
The model file names no subsystems; reactions are grouped by the subsystem or pathway that their identifiers have in BiGG, VMH, KEGG or MetaCyc, so a group may be only a fragment of its pathway.

reaction | equation | compartment | EC | gene rule | PMID
GDPmannose dolichyl phosphate O beta D mannosyltransferase | GDP D mannose + Dolichyl phosphate C20H37O4P C5H8 n ⇌ GDP + Dolichyl phosphate D mannose C26H47O9P C5H8 n | cytosol | - | MA_RS05570 or MA_RS06175 or MA_RS11255 or aglJ | -

Genes: MA_RS05570, MA_RS06175, MA_RS11255, aglJ

Subsystem: N-Glycan biosynthesis